Regulon: PaaR regulon
Organism: Saccharopolyspora erythraea NRRL 2338
Source: RegPrecise 3
Regulator type: Transcription factor
Regulation mode: repressor
Size: 8 genes in 2 operons
Method: comparative genomics reconstruction; positions are relative to the first gene's start codon
Biological process: Phenylacetic acid degradation
Effector: Phenylacetyl-CoA
Regulator family: TetR
Regulator locus tag: SACE_3541
Regulog: PaaR - Frankineae/Propionibacterineae/Pseudonocardiaceae

Regulated operons:
- paaZ-paaA-paaB-paaC-paaD-paaE. Sites: ACTGACCGAGTAGTCGGTTATT at -186 (score 5.5); CGTTACCGAACGAACGGTCGGT at -52 (score 5.5); ACCGAACGAACGGTCGGTAAAA at -48 (score 5.4). Genes: paaZ (SACE_3543): Aldehyde dehydrogenase (EC 1.2.1.3), PaaZ; paaA (SACE_3544): Phenylacetate-CoA oxygenase, PaaA subunit; paaB (SACE_3545): Phenylacetate-CoA oxygenase, PaaB subunit; paaC (SACE_3546): Phenylacetate-CoA oxygenase, PaaC subunit; paaD (SACE_3547): Phenylacetate-CoA oxygenase, PaaD subunit; paaE (SACE_3548): Probable phenylacetic acid degradation NADH oxidoreductase paaE (EC 1.-.-.-).
- paaK-paaR. Sites: TTTTACCGACCGTTCGTTCGGT at -232 (score 5.4); ACCGACCGTTCGTTCGGTAACG at -228 (score 5.5); AATAACCGACTACTCGGTCAGT at -94 (score 5.5). Genes: paaK (SACE_3542): Phenylacetate-coenzyme A ligase (EC 6.2.1.30); paaR (SACE_3541): Transcriptional regulator of phenylacetic acid degradation, TetR family.
